GLIP2, GDSL-motif lipase 2 (Arabidopsis thaliana)
=================================================

Lipid-related gene in the LIPID MAPS Proteome Database (LMP010243). Gene ID 841833. UniProt Q9SYF0.

Synonyms: GDSL-motif lipase 2; GLIP2; T18A20.17
Alternate names: GDSL-motif lipase 2
EC Number: 3.1.1.-
Summary: Encodes a lipase, has in vitro lipase activity with p-nitrophenyl acetate and p-nitrophenyl butyrate, gene expression induced by hormones, negatively regulates auxin signaling, involved in disease resistance
Disruption Phenotype: In glip2, enhanced auxin responses, and higher susceptibility to E.carotovora. {ECO:0000269 PubMed:19146828}.
Function: Involved in the resistance to the necrotropic bacteria Erwinia carotovora, probably via negative regulation of auxin signaling. Possesses lipase and antimicrobial activities, inhibiting germination of fungal spores (e.g. Alternaria brassicicola). {ECO:0000269 PubMed:19146828}.
Induction: In roots, by salicylic acid (SA), jasmonic acid (JA), and ethylene (ET) treatments. {ECO:0000269 PubMed:19146828}.
Similarity: Belongs to the 'GDSL' lipolytic enzyme family. {ECO:0000305}.
Subcellular Location: Secreted {ECO:0000250}.
Tissue Specificity: Expressed seedlings, roots and stems. {ECO:0000269 PubMed:19146828}.
BioCyc pathways: sinapate ester biosynthesis
GO function: lipase activity (IDA)
GO process: auxin-activated signaling pathway (IEA); defense response, incompatible interaction (IMP); lipid catabolic process (IEA); lipid metabolic process (IDA); negative regulation of auxin mediated signaling pathway (IMP); response to ethylene (IEP); response to jasmonic acid (IEP); response to salicylic acid (IEP)
GO component: extracellular region (IEA)
Domains: Lipase, GDSL; Lipase, GDSL, active site